WAY 100135
Mus musculus, Comparative Toxicogenomics Database, MeSH C081293

Interactions in context:
- WAY 100135 inhibits the reaction [tandospirone inhibits the reaction [Haloperidol results in increased expression of FOS protein]] (PMID 19352073)
